Curated chemical-gene interactions, Comparative Toxicogenomics Database
Organism: Homo sapiens

The compound results in decreased activity of protein:
- ALKBH2 (PMID 31088072)

Interactions in context:
- the compound inhibits the reaction [TNF protein results in increased expression of CCL2 mRNA] (PMID 16253226)
- the compound inhibits the reaction [TNF protein results in increased expression of ICAM1 mRNA] (PMID 16253226)
- the compound inhibits the reaction [TNF protein results in increased localization of RELA protein] (PMID 16253226)
- the compound inhibits the reaction [TNF protein results in increased expression of VCAM1 mRNA] (PMID 16253226)

Effects on cell and tissue processes:
- ammonium ferrous sulfate inhibits the reaction [the compound results in decreased DNA dealkylation involved in DNA repair], in Cell-Free System (PMID 31088072)
- the compound results in decreased DNA dealkylation involved in DNA repair, in Cell-Free System (PMID 31088072)
- [the compound results in decreased DNA dealkylation involved in DNA repair] which results in increased abundance of 1-methyladenine, in Cell-Free System (PMID 31088072)
- [the compound results in decreased DNA dealkylation involved in DNA repair] which results in increased abundance of 3-methylcytosine, in Cell-Free System (PMID 31088072)
- the compound results in increased negative regulation of inositol 1,4,5-trisphosphate-sensitive calcium-release channel activity, in HEK293 Cells (PMID 30859657)
- the compound results in increased negative regulation of intracellular calcium activated chloride channel activity, in HEK293 Cells (PMID 30859657)

Compound: pentagalloylglucose (MeSH C435084)
